OptFlux repository model iOD907: One carbon pool by folate and Purine metabolism
Organism: Kluyveromyces lactis NRRL Y-1140
2 reactions and 3 genes.

1. R04560 C3 (10-Formyltetrahydrofolate+1-(5'-Phosphoribosyl)-5-amino-4-imidazolecarboxamide=>Tetrahydrofolate+1-(5'-Phosphoribosyl)-5-formamido-4-imidazolecarboxamide), EC 2.1.2.3
   C00234 10-Formyltetrahydrofolate + C04677 1-(5'-Phosphoribosyl)-5-amino-4-imidazolecarboxamide → C00101 Tetrahydrofolate + C04734 1-(5'-Phosphoribosyl)-5-formamido-4-imidazolecarboxamide  (cytoplasmic)
   Genes: ADE17_KLULA_KLLA0F17655g
   KEGG R04560

2. R04325 C3 (10-Formyltetrahydrofolate+5'-Phosphoribosylglycinamide=>Tetrahydrofolate+5'-Phosphoribosyl-N-formylglycinamide), EC 2.1.2.2
   C00234 10-Formyltetrahydrofolate + C03838 5'-Phosphoribosylglycinamide → C04376 5'-Phosphoribosyl-N-formylglycinamide + C00101 Tetrahydrofolate  (cytoplasmic)
   Genes: ADE5_7_KLULA_KLLA0A00957g or ADE8_KLULA_KLLA0A02211g
   KEGG R04325